GSN transport in Acinetobacter baumannii ATCC 19606 = CIP 70.34 = JCM 6841
Subsystem of Curated model of A. baumannii ATCC 19606 (BioModels MODEL2406250008), a genome-scale metabolic model of Acinetobacter baumannii ATCC 19606 = CIP 70.34 = JCM 6841. It holds 1 reaction and 1 gene.

1. Guanosine:proton symporter (R883)
   External Guanosine [extracellular] + External H+ [extracellular] -> Guanosine [cytoplasm] + H+ [cytoplasm]
   Genes: PROKKA_00205